Pathway: UMP biosynthesis via salvage pathway
Organism: Vibrio cholerae serotype O1 (strain ATCC 39541 / Classical Ogawa 395 / O395)

Class: Pyrimidine metabolism

Sub-pathway: UMP from uracil
Step 1 of 1: Uracil phosphoribosyltransferase, gene upp (VC0395_A1818), UniProt A5F642, EC 2.4.2.9
  UMP + diphosphate = 5-phospho-alpha-D-ribose 1-diphosphate + uracil [RHEA:13017]
  Cofactors: Mg(2+)
  Regulation: Allosterically activated by GTP.
  Function: Catalyzes the conversion of uracil and 5-phospho-alpha-D-ribose 1-diphosphate (PRPP) to UMP and diphosphate.
  Evidence for the pathway: by sequence model
